Enzyme: mannosylglycoprotein endo-beta-mannosidase
EC 3.2.1.152
Class: Hydrolases > Glycosylases > Glycosidases, i.e. enzymes that hydrolyse O- and S-glycosyl compounds
Also called: endo-beta-mannosidase

[Reaction]
* Hydrolysis of the alpha-D-mannosyl-(1->6)-beta-D-mannosyl-(1->4)-N-acetyl-beta-D-glucosaminyl-(1->4)-N-acetyl-beta-D-glucosaminyl sequence of glycoprotein to alpha-D-mannosyl-(1->6)-D-mannose and N-acetyl-beta-D-glucosaminyl-(1->4)-N-acetyl-beta-D-glucosaminyl sequences

[Comment]
* The substrate group is a substituent on N-4 of an asparagine residue in the glycoprotein. The mannose residue at the non-reducing end of the sequence may carry further alpha-D-mannosyl groups on O-3 or O-6, but such a substituent on O-3 of the beta-D-mannosyl group prevents the action of the enzyme. The enzyme was obtained from the lily, Lilium longiflorum.

[Orthologs]
* mannosylglycoprotein endo-beta-mannosidase (EBM, K18577): Arabidopsis AT1G09010

[History]
* EC 3.2.1.152 created 2005

[References]
* Ishimizu T et al. Endo-beta-mannosidase, a plant enzyme acting on N-glycan: purification, molecular cloning, and characterization. J Biol Chem 279:38555-62 (2004) PMID:15247239
* Sasaki A et al. Partial purification and characterization of a novel endo-beta-mannosidase acting on N-linked sugar chains from Lilium longflorum thumb. J Biochem (Tokyo) 125:363-7 (1999) PMID:9990135
